Target: FLRT3
Organism: Homo sapiens
Identifier: Q9NZU0
Protein name: Leucine-rich repeat transmembrane protein FLRT3

Regulation collected from pathway and interaction resources:
FLRT3 (Leucine-rich repeat transmembrane protein FLRT3) acts on FLRT3 [CellChatDB, DIP, HINT; PMID 27091502, 26235030]
SLIT1 (Slit homolog 1 protein) acts on FLRT3 [CellTalkDB; PMID 24560577]
UNC5C (Netrin receptor UNC5C) acts on FLRT3 [Cellinker; PMID 32589946]

Intercellular roles and location: adhesion, cell adhesion, cell surface, cell surface ligand, extracellular, intracellular, ligand, plasma membrane, plasma membrane transmembrane, receptor, secreted, transmembrane, transmembrane predicted